Gemcitabine
Mus musculus, Comparative Toxicogenomics Database, MeSH D000093542

Gemcitabine affects the expression of mRNA:
- Ppara, Ppard, Pparg (PMID 19427843)

Gemcitabine results in decreased expression of protein:
- Sirt3 (PMID 37798514)

Interactions in context:
- [Curcumin co-treated with Gemcitabine] results in decreased expression of BCL2 protein (PMID 17440100)
- [Curcumin co-treated with Gemcitabine] results in decreased expression of BCL2L1 protein (PMID 17440100)
- [Curcumin co-treated with Gemcitabine] results in decreased expression of BIRC3 protein (PMID 17440100)
- [Curcumin co-treated with Gemcitabine] results in decreased expression of BIRC5 protein (PMID 17440100)
- BRCA1 results in decreased susceptibility to Gemcitabine (PMID 21771338)
- [10-propargyl-10-deazaaminopterin co-treated with Gemcitabine] results in increased activity of CASP3 protein (PMID 16467107)
- [Curcumin co-treated with Gemcitabine] results in decreased expression of CASP3 protein (PMID 17440100)
- [Curcumin co-treated with Gemcitabine] results in decreased expression of CASP9 protein (PMID 17440100)
- [Curcumin co-treated with Gemcitabine] results in decreased expression of CCND1 protein (PMID 17440100)
- [Gemcitabine co-treated with olsalazine] inhibits the reaction [[Diethylnitrosamine co-treated with Carbon Tetrachloride] results in increased expression of CRP protein] (PMID 38798245)
- Gemcitabine inhibits the reaction [[Diethylnitrosamine co-treated with Carbon Tetrachloride] results in increased expression of CRP protein] (PMID 38798245)
- [Gemcitabine co-treated with olsalazine] inhibits the reaction [[Diethylnitrosamine co-treated with Carbon Tetrachloride] results in increased expression of GPT protein] (PMID 38798245)
- Gemcitabine inhibits the reaction [[Diethylnitrosamine co-treated with Carbon Tetrachloride] results in increased expression of GPT protein] (PMID 38798245)
- [Curcumin co-treated with Gemcitabine] results in decreased expression of ICAM1 protein (PMID 17440100)
- MIR222 mRNA affects the susceptibility to Gemcitabine (PMID 35974258)
- [Curcumin co-treated with Gemcitabine] results in decreased expression of MKI67 protein (PMID 17440100)
- [Curcumin co-treated with Gemcitabine] results in decreased expression of MMP9 protein (PMID 17440100)
- [Curcumin co-treated with Gemcitabine] results in decreased expression of MYC protein (PMID 17440100)
- Gemcitabine promotes the reaction [Curcumin results in decreased expression of PECAM1 protein] (PMID 17440100)
- [Curcumin co-treated with Gemcitabine] results in decreased expression of PTGS2 protein (PMID 17440100)
- [Curcumin co-treated with Gemcitabine] results in decreased expression of RELA protein (PMID 17440100)
- [3-(carbamoylamino)-5-(3-fluorophenyl)-N-(3-piperidyl)thiophene-2-carboxamide co-treated with Gemcitabine] results in decreased expression of SIRT3 protein (PMID 37798514)
- [Gemcitabine co-treated with olsalazine] inhibits the reaction [[Diethylnitrosamine co-treated with Carbon Tetrachloride] results in decreased expression of TRP53 protein] (PMID 38798245)
- [Curcumin co-treated with Gemcitabine] results in decreased expression of VEGFA protein (PMID 17440100)

Effects on cell and tissue processes:
- [10-propargyl-10-deazaaminopterin co-treated with Gemcitabine] results in increased apoptotic process, in Tumor Cells, Cultured (PMID 16467107)
- [Gemcitabine co-treated with (+)-JQ1 compound] inhibits the reaction [[KRAS mutant form co-treated with TRP53 mutant form] results in decreased apoptotic process], in Pancreatic Ducts (PMID 26390243)
- Gemcitabine promotes the reaction [Lu 28-179 results in increased apoptotic process], in Pancreas, Tumor Cells, Cultured (PMID 21092190)
- Gemcitabine results in increased apoptotic process, in Pancreas, Cell Line, Tumor (PMID 17616662)
- MST1R affects the reaction [Gemcitabine results in increased apoptotic process], in Pancreas, Cell Line, Tumor (PMID 17616662)
- [10-propargyl-10-deazaaminopterin co-treated with Gemcitabine] affects cell cycle, in Tumor Cells, Cultured (PMID 16467107)
- [Gemcitabine co-treated with (+)-JQ1 compound] inhibits the reaction [[KRAS mutant form co-treated with TRP53 mutant form] results in increased cell population proliferation], in Pancreatic Ducts (PMID 26390243)
- [Gemcitabine co-treated with olsalazine] inhibits the reaction [[[Diethylnitrosamine co-treated with Carbon Tetrachloride] affects glutathione metabolic process] which results in decreased abundance of Glutathione], in Liver (PMID 38798245)
- Gemcitabine inhibits the reaction [[[Diethylnitrosamine co-treated with Carbon Tetrachloride] affects glutathione metabolic process] which results in decreased abundance of Glutathione], in Liver (PMID 38798245)
- [Gemcitabine co-treated with olsalazine] inhibits the reaction [[[Diethylnitrosamine co-treated with Carbon Tetrachloride] results in increased lipid oxidation] which results in increased abundance of Malondialdehyde], in Liver (PMID 38798245)
- Gemcitabine inhibits the reaction [[[Diethylnitrosamine co-treated with Carbon Tetrachloride] results in increased lipid oxidation] which results in increased abundance of Malondialdehyde], in Liver (PMID 38798245)
- Gemcitabine inhibits the reaction [Oxygen deficiency results in increased negative regulation of ATP biosynthetic process], in Myocytes, Cardiac, Cell Line (PMID 28942281)
- [[Antigens, Polyomavirus Transforming co-treated with Asbestos, Crocidolite] results in decreased response to antineoplastic agent] inhibits the reaction [Gemcitabine results in increased positive regulation of apoptotic process], in Peritoneum, Epithelial Cells, Cells, Cultured (PMID 24130165)
- Antigens, Polyomavirus Transforming inhibits the reaction [Asbestos, Crocidolite promotes the reaction [Gemcitabine results in increased positive regulation of apoptotic process]], in Peritoneum, Epithelial Cells, Cells, Cultured (PMID 24130165)
- Asbestos, Crocidolite promotes the reaction [Gemcitabine results in increased positive regulation of apoptotic process], in Peritoneum, Epithelial Cells, Cells, Cultured (PMID 24130165)
- Gemcitabine results in increased positive regulation of apoptotic process, in Peritoneum, Epithelial Cells, Cells, Cultured (PMID 24130165)
- Gemcitabine results in decreased positive regulation of mitochondrial membrane potential, in Myocytes, Cardiac, Cell Line (PMID 28942281)
- [3-(carbamoylamino)-5-(3-fluorophenyl)-N-(3-piperidyl)thiophene-2-carboxamide co-treated with Gemcitabine] results in increased positive regulation of reactive oxygen species biosynthetic process, in Myocytes, Cardiac (PMID 37798514)
- Gemcitabine results in increased positive regulation of reactive oxygen species biosynthetic process, in Myocytes, Cardiac (PMID 37798514)
- [3-(carbamoylamino)-5-(3-fluorophenyl)-N-(3-piperidyl)thiophene-2-carboxamide co-treated with Gemcitabine] results in increased regulation of aerobic respiration, in Myocytes, Cardiac (PMID 37798514)
- Gemcitabine results in increased regulation of aerobic respiration, in Myocytes, Cardiac (PMID 37798514)
- [[Antigens, Polyomavirus Transforming co-treated with Asbestos, Crocidolite] results in decreased response to antineoplastic agent] which results in decreased susceptibility to Gemcitabine, in Peritoneum, Epithelial Cells, Cells, Cultured (PMID 24130165)
- [Warfarin results in increased response to antineoplastic agent] which results in increased susceptibility to Gemcitabine, in Pancreas, Cell Line, Tumor (PMID 26206560)
